Reaction: ATP + Hydrogencarbonate + Propanoyl-CoA <-> ADP + Phosphate + (S)-2-Methyl-3-oxopropanoyl-CoA (SABIO-RK)

Alopecurus myosuroides: acetyl-CoA carboxylase (EC 6.4.1.2). Source: Graminicide insensitivity correlates with herbicide-binding co-operativity on acetyl-CoA carboxylase isoforms (PMID 12859251).
  ATP + Propanoyl-CoA + Hydrogencarbonate => Phosphate + (S)-2-Methyl-3-oxopropanoyl-CoA + ADP; rate law Michaelis-Menten; pH 8, 30 °C; concentration(Propanoyl-CoA) 0 to 0.001 M, concentration(Hydrogencarbonate) 0.02 M, concentration(ATP) 0.002 M, Km(Propanoyl-CoA) 0.0001 ± 1e-05 M
  ATP + Propanoyl-CoA + Hydrogencarbonate => ADP + (S)-2-Methyl-3-oxopropanoyl-CoA + Phosphate; rate law Michaelis-Menten; pH 8, 30 °C; concentration(ATP) 0.002 M, Km(Propanoyl-CoA) 0.00027 ± 3e-05 M, concentration(Propanoyl-CoA) 0 to 0.001 M, concentration(Hydrogencarbonate) 0.02 M
  Hydrogencarbonate + ATP + Propanoyl-CoA => ADP + Phosphate + (S)-2-Methyl-3-oxopropanoyl-CoA; rate law Michaelis-Menten; pH 8, 30 °C; concentration(Propanoyl-CoA) 0 to 0.001 M, Km(Propanoyl-CoA) 8e-05 ± 1e-05 M, concentration(Hydrogencarbonate) 0.02 M, concentration(ATP) 0.002 M
Festuca rubra: acetyl-CoA carboxylase (EC 6.4.1.2). Source: Graminicide insensitivity correlates with herbicide-binding co-operativity on acetyl-CoA carboxylase isoforms (PMID 12859251).
  Propanoyl-CoA + Hydrogencarbonate + ATP => Phosphate + ADP + (S)-2-Methyl-3-oxopropanoyl-CoA; rate law Michaelis-Menten; pH 8, 30 °C; concentration(Hydrogencarbonate) 0.02 M, Km(Propanoyl-CoA) 7e-05 M, concentration(Propanoyl-CoA) 0 to 0.001 M, concentration(ATP) 0.002 M
Homo sapiens: propionyl-CoA carboxylase (EC 6.4.1.3).
  Hydrogencarbonate + Propanoyl-CoA + ATP => ADP + (S)-2-Methyl-3-oxopropanoyl-CoA + Phosphate; rate law Michaelis-Menten; recombinant; pH 8, 37 °C; concentration(Hydrogencarbonate) 0.01 M, concentration(Propanoyl-CoA) 0.0001 to 0.009 M, kcat/Km(Propanoyl-CoA) 1.359e+05 ± 7700 M^-1 s^-1, Km(Propanoyl-CoA) 0.00041 ± 6e-05 M, Vmax 0.0004233 ± 6.333e-05 katal g^-1, concentration(ATP) 0.002 M, concentration(unknown compound) 0.02 mg/ml
Homo sapiens: propionyl-CoA carboxylase (EC 6.4.1.3), PCCA (P05165), PCCB (P05166), PCCA (P05165). Source: Isolation and characterization of propionyl-CoA carboxylase from normal human liver. Evidence for a protomeric tetramer of nonidentical subunits (PMID 6765947).
  ATP + Hydrogencarbonate + Propanoyl-CoA => Phosphate + ADP + (S)-2-Methyl-3-oxopropanoyl-CoA; tissue liver; rate law Michaelis-Menten; recombinant; pH 8, 37 °C; concentration(Propanoyl-CoA) 0.003 M, Vmax 333.3 katal g^-1, concentration(Hydrogencarbonate) 0.01 M, concentration(ATP) 0 to 0.002 M, Km(ATP) 8e-05 M
  ATP + Hydrogencarbonate + Propanoyl-CoA => (S)-2-Methyl-3-oxopropanoyl-CoA + Phosphate + ADP; tissue liver; rate law Michaelis-Menten; recombinant; pH 8, 37 °C; Vmax 333.3 katal g^-1, Km(Hydrogencarbonate) 0.003 M, concentration(Hydrogencarbonate) 0 to 0.01 M, concentration(ATP) 0.002 M, concentration(Propanoyl-CoA) 0.003 M
Homo sapiens: propionyl-CoA carboxylase (EC 6.4.1.3), PCCA (P05165), PCCB (P05166), PCCB (P05166). Source: Isolation and characterization of propionyl-CoA carboxylase from normal human liver. Evidence for a protomeric tetramer of nonidentical subunits (PMID 6765947).
  Hydrogencarbonate + Propanoyl-CoA + ATP => ADP + Phosphate + (S)-2-Methyl-3-oxopropanoyl-CoA; tissue liver; rate law Michaelis-Menten; recombinant; pH 8, 37 °C; concentration(Propanoyl-CoA) 0 to 0.003 M, concentration(ATP) 0.002 M, concentration(Hydrogencarbonate) 0.01 M, Vmax 333.3 katal g^-1, Km(Propanoyl-CoA) 0.00029 M
Zea mays: acetyl-CoA carboxylase (EC 6.4.1.2). Source: Graminicide insensitivity correlates with herbicide-binding co-operativity on acetyl-CoA carboxylase isoforms (PMID 12859251).
  ATP + Propanoyl-CoA + Hydrogencarbonate => Phosphate + ADP + (S)-2-Methyl-3-oxopropanoyl-CoA; tissue leaf; rate law Michaelis-Menten; pH 8, 30 °C; concentration(ATP) 0.002 M, Km(Propanoyl-CoA) 0.0001 ± 1e-05 M, concentration(Propanoyl-CoA) 0 to 0.001 M, concentration(Hydrogencarbonate) 0.02 M
  Hydrogencarbonate + ATP + Propanoyl-CoA => ADP + Phosphate + (S)-2-Methyl-3-oxopropanoyl-CoA; tissue leaf; rate law Michaelis-Menten; pH 8, 30 °C; concentration(Hydrogencarbonate) 0.02 M, Km(Propanoyl-CoA) 4e-05 M, concentration(ATP) 0.002 M, concentration(Propanoyl-CoA) 0 to 0.001 M